uroporphyrinogen-III I (from glutamate)

Organism: Arabidopsis thaliana
Source: AraCyc PMN 17

Identifier: PWY-5188
Pathway class: Uroporphyrinogen-III-Biosynthesis
Part of: superpathway of proto-and siroheme biosynthesis; superpathway of heme b biosynthesis from glutamate
Linked pathways: uroporphyrinogen-III -> siroheme biosynthesis -> 3,8-divinyl-chlorophyllide a biosynthesis (from uroporphyrinogen-III) I (aerobic, light-dependent) -> heme b biosynthesis I (aerobic)
References: PMID 12242396, 2077690, 14633982

Summary:
Supporting evidence for this pathway in Arabidopsis thaliana col: This pathway is on the list of Common Viridiplantae Pathways (CVP) generated for the COMET project, which includes pathways that are thought to be present in all or most Viridiplantae species including algae. All UPP pathways are automatically imported into databases regardless of Pathologic predictions. Summary from MetaCyc: Tetrapyrroles are compounds whose molecules have four rings of the pyrrole type, generally linked together by single-atom bridges between the alpha positions of the five-membered pyrrole rings. Tetrapyrroles function as a metal-binding cofactor in many important enzymes, proteins and pigments, such as heme, chlorophyll, cobalamine (vitamin B12), siroheme, and cofator F430. The biosynthesis of all of these cofactors start in a similar manner, with the production of the intermediate uroporphyrinogen-III. This intermediate is an important branch point: its methylation directs it toward siroheme, cobalamin or cofactor F430 synthesis, while decarboxylation directs it toward the synthesis of heme and chlorophyll [PMID 14633982]. The tetrapyrrole biosynthetic pathway shown here, which starts with glutamate, is found in plants, many bacteria (including Escherichia coli), and the archaea. A second tetrapyrrole biosynthetic pathway, which is found in animals, fungi, certain protozoans, and members of the α-proteobacteria, starts with glycine and succinyl-coA (see tetrapyrrole biosynthesis II (from glycine)). Interestingly, both pathways are present in the chloroplast-containing protozoan Euglena gracilis. Regardless whether the starting point is glycine or glutamate, both pathways converge at the intermediate 5-aminolevulinate and proceed through the important intermediate uroporphyrinogen-III, which is a major branch point that leads to biosynthesis of different tetrapyrrole compounds, such as the corrinoid cobalamine (vitamin B12) (see MetaCyc pathway adenosylcobalamin biosynthesis II (aerobic)), the methanogenic coenzyme F430 (see factor 430 biosynthesis), siroheme (see siroheme biosynthesis, and heme D.

Reaction steps:
1. a tRNAglu + L-glutamate + ATP => an L-glutamyl-[tRNAGlu] + pyrophosphate + AMP (EC 6.1.1.17; GLURS-RXN)
   no enzyme is linked to this step in the database
2. an L-glutamyl-[tRNAGlu] + NADPH + H+ => (S)-4-amino-5-oxopentanoate + NADP+ + a tRNAglu (EC 1.2.1.70; GLUTRNAREDUCT-RXN)
   enzyme: glutamyl-tRNA reductase, encoded by HEMA1 (AT1G58290); evidence: PMID 10631248, 8605295, 7908550. Note: Glutamyl-tRNA reductase (GluTR) is an unusual enzyme which catalyzes the NADPH-dependent reduction of the loaded tRNA Glu-tRNAGlu to glutamate 1-semialdehyde (GSA) with the release of free tRNAGlu. The enzyme recognizes the tRNA cofactor in a nucleotide sequence-specific fashion and does not discriminate on the basis of the activated amino acid [PMID 7908550]. The Arabidopsis thaliana HEMA1 gene was heterologously expressed in the hemA E. coli strain lacking the endogenous GluTR enzyme. The Arabidopsis gene was shown to complement the mutation, thereby confirming that AtHEMA1 encodes for GluTR [PMID 7908550].
   enzyme: glutamyl-tRNA reductase, encoded by HEMA2 (AT1G09940); evidence: PMID 8605295, 7908550. Note: Glutamyl-tRNA reductase (GluTR) is an unusual enzyme which catalyzes the NADPH-dependent reduction of the loaded tRNA Glu-tRNAGlu to glutamate 1-semialdehyde (GSA) with the release of free tRNAGlu. The enzyme recognizes the tRNA cofactor in a nucleotide sequence-specific fashion and does not discriminate on the basis of the activated amino acid [PMID 7908550]. The Arabidopsis thaliana HEMA2 gene, identified through sequence similarity with the HEMA1-encoded GluTR, was heterologously expressed in the hemA E. coli strain lacking the endogenous GluTR enzyme. The Arabidopsis gene was shown to complement the mutation, thereby confirming that AtHEMA2 encodes for GluTR [PMID 8605295].
3. (S)-4-amino-5-oxopentanoate => 5-aminolevulinate (EC 5.4.3.8; GSAAMINOTRANS-RXN)
   enzyme: glutamate-1-semialdehyde aminotransferase, encoded by GSA1 (AT5G63570); evidence: PMID 7908550. Note: The Arabidopsis thaliana gene GSA1 was heterologously expressed into the mutant hemL E. coli strain lacking the endogenous glutamate 1-semialdehyde-2,1-aminomutase (GSA-AM) enzyme, and was shown to fully complement the mutation [PMID 7908550]. Expression of the gene in Arabidopsis was demonstrated to be light-induced.
   enzyme: glutamate-1-semialdehyde 2,1-aminomutase, encoded by GSA1 (AT5G63570); evidence: PMID 7908550. Note: The Arabidopsis thaliana gene GSA1 was heterologously expressed into the mutant hemL E. coli strain lacking the endogenous glutamate 1-semialdehyde-2,1-aminomutase (GSA-AM) enzyme, and was shown to fully complement the mutation [PMID 7908550]. Expression of the gene in Arabidopsis was demonstrated to be light-induced.
4. 2 5-aminolevulinate => H+ + 2 H2O + porphobilinogen (EC 4.2.1.24; PORPHOBILSYNTH-RXN)
   enzyme: porphobilinogen synthase, encoded by AT1G44318
5. 4 porphobilinogen + H2O => preuroporphyrinogen + 4 ammonium (EC 2.5.1.61; OHMETHYLBILANESYN-RXN)
   enzyme: hydroxymethylbilane synthase, encoded by HEMC (AT5G08280); inhibited by Ag+, Na+, 2-bromoporphobilinogen (competitive), Cd2+, hydroxylamine, Hg2+; evidence: PMID 8192681, 8000000. Note: Porphobilinogen deaminase (PBG deaminase) has been purified to homogeneity from Arabidopsis thaliana extracts (16,000-fold) [PMID 8192681]. The protein was shown to be monomeric and to contain a dipyrromethane cofactor attached covalently to an invariant cysteine (Cys-242 in the E. coli orthologue, Cys-254 in the Arabidopsis protein). Arabidopsis PBG deaminase exhibits a broad pH optimum between 7.7 and 8.5. The enzyme shows remarkable thermal stability with little loss of activity after heating to 70 ºC [PMID 8192681]. A number of inhibitors (see below) have been identified. Notably, NH3 (tested in the form of NH4Cl), a product of deamination was shown to inhibit PBG deaminase activity. All the prophyrins and porphyrinogens tested also inhibited activity to some extent (5-15%), but none were highly inhibitory [PMID 8192681]. Another study isolated the gene (HEMC) encoding the enzyme [PMID 8000000]. N-terminal sequencing of the purified enzyme indicates that the purified protein is highly likely to be encoded by HEMC [PMID 8000000, 8192681]. The product of this gene was shown to be nuclear-encoded, and bound to the chloroplast [PMID 8000000].
6. preuroporphyrinogen => uroporphyrinogen-III + H2O (EC 4.2.1.75; UROGENIIISYN-RXN)
   enzyme: uroporphyrinogen III synthase, encoded by AT2G26540; evidence: PMID 18042043. Note: UROS (uroporphyrinogen III synthase) catalyzes the formation of uroporphyrinogen III, an important tetrapyrrole compound that feeds into chlorophyll, heme, and siroheme biosynthesis [PMID 18042043]. Although this enzymatic activity is present in many species, the primary amino acid sequence for this enzyme differs significantly across kingdoms. For example, comparable enzymes in humans and E.coli have only 20% amino acid identity. Therefore, the Arabidopsis version of this protein was cloned through functional complementation. Its specific enzymatic activity was then confirmed through in vitro assays of purified recombinant protein [PMID 18042043]. It possesses the 7 invariant residues identified in uroporphyrinogen III synthases from other kingdoms, as well as 12 out of 15 of the conserved residues. It is also predicted to have structural similarity to the human protein [PMID 18042043]. Based on in vitro assays, a recombinant form of the protein lacking the first 81 amino acids (UROSΔ81) had an apparent specific activity of 76 +/ 3.8 μmol h^-1 mg^-1 but this may have been limited by the availability of the hydroxymethylbilane substrate in the assay [PMID 18042043]. UROS has an N-terminal extension not found in other non-plant species that likely functions as an N-terminal transit peptide directing UROS entry into the chloroplast. Both in vitro import assays using pea chloroplasts and in vivo UROS:GFP localization experiments using tobacco cells indicate that UROS is targetted to this plastid [PMID 18042043]. Though gel permeation assays using a truncated form of the protein (UROSΔ81) detected a molecular mass of ~62 kD for this protein, indicative of potential dimerization, all of the other uroporphyrinogen III synthases studied to date function as monomers suggesting that the Arabidopsis UROS enzyme is also likely to function as a monomer [PMID 18042043].

Genes (9): HEMA1, HEMA2, GSA1, hemb2, HEMC, HEMD, HEMB1, GSA2, HEMA3
